# Glycine regulon

Organism: Clostridium kluyveri DSM 555
Source: RegPrecise 3
Regulator type: RNA regulatory element
Size: 7 genes in 3 operons
Method: comparative genomics reconstruction; positions are relative to the first gene's start codon

Regulated operons:
- gcvR-COG2848. Element: TGGACGAACCTCTGG... at -229 (score 61.4). Genes: gcvR (CKL_0776): ACT domain containing transcriptional regulators, related to gcvR of E.coli; COG2848 (CKL_0775): hypothetical protein.
- aroP. Element: GATGAAAATAGTGGG... at -469 (score 38.7); ATCCTTGGAGAGACT... at -373 (score 51.8). Genes: aroP (CKL_3526): D-serine/D-alanine/glycine transporter.
- gcvT-gcvH-gcvP1-gcvP2. Element: AATGATAAATTTAGG... at -213 (score 55.8); TTGACGAAACTCTGG... at -128 (score 34.1). Genes: gcvT (CKL_1774): Aminomethyltransferase (glycine cleavage system T protein) (EC 2.1.2.10); gcvH (CKL_1773): Glycine cleavage system H protein; gcvP1 (CKL_1772): Glycine dehydrogenase [decarboxylating] (glycine cleavage system P1 protein) (EC 1.4.4.2); gcvP2 (CKL_1771): Glycine dehydrogenase [decarboxylating] (glycine cleavage system P2 protein) (EC 1.4.4.2).

Biological process: Glycine metabolism
Effector: Glycine
Regulator family: RF00504
Regulog: Glycine - Clostridiaceae
